Reaction: ATP + Erythrulosamine-lysozyme <-> ADP + Erythrulosamine-lysozyme 3-phosphate (SABIO-RK)

Enterococcus faecium: protein-ribulosamine 3-kinase (EC 2.7.1.172). Source: Many fructosamine 3-kinase homologues in bacteria are ribulosamine/erythrulosamine 3-kinases potentially involved in protein deglycation (PMID 17681011).
  Erythrulosamine-lysozyme + ATP => ADP + Erythrulosamine-lysozyme 3-phosphate
Lactobacillus plantarum: protein-ribulosamine 3-kinase (EC 2.7.1.172). Source: Many fructosamine 3-kinase homologues in bacteria are ribulosamine/erythrulosamine 3-kinases potentially involved in protein deglycation (PMID 17681011).
  Erythrulosamine-lysozyme + ATP => Erythrulosamine-lysozyme 3-phosphate + ADP
Staphylococcus aureus: protein-ribulosamine 3-kinase (EC 2.7.1.172). Source: Many fructosamine 3-kinase homologues in bacteria are ribulosamine/erythrulosamine 3-kinases potentially involved in protein deglycation (PMID 17681011).
  Erythrulosamine-lysozyme + ATP => ADP + Erythrulosamine-lysozyme 3-phosphate; recombinant; pH 7.1, 30 °C; concentration(ATP) 5e-05 M, Vmax 1.3e-06 ± 3.333e-08 mol s^-1 g^-1, Km(Erythrulosamine-lysozyme) 4.2e-05 ± 4e-06 M
Thermus thermophilus: protein-ribulosamine 3-kinase (EC 2.7.1.172). Source: Many fructosamine 3-kinase homologues in bacteria are ribulosamine/erythrulosamine 3-kinases potentially involved in protein deglycation (PMID 17681011).
  Erythrulosamine-lysozyme + ATP => ADP + Erythrulosamine-lysozyme 3-phosphate